GUSBP1 (glucuronidase, beta pseudogene 1)
Signalling relations curated in SPIKE. Organism: Homo sapiens.

- Interacts with: SETDB1 (Y2H) [PMID 16169070]; TP53 (Y2H) [PMID 16169070]; FGFR3 (Y2H) [PMID 16169070]; SUMO2 (Y2H) [PMID 16169070]; EEF1A1 (Y2H) [PMID 16169070]; UNC119 (Y2H) [PMID 16169070]